Dihydrouridine synthase 2-like, SMM1 homolog (S. cerevisiae) (gene DUS2L, UniProt Q0VC60, BMDBP00900)

Organism: Bos taurus
Type: enzyme
General function: Translation, ribosomal structure and biogenesis

Associated metabolites:
FAD